# Human blood-coagulation factor IX complex, dried
KEGG drug D08794
Also called: PPSB-HT (TN)

[Efficacy]
* Bleeding suppressant, Replenisher (coagulation factor)

[Targets]
* F9* [HSA_VAR:2158v1]

[Pathways of the targets]
* Complement and coagulation cascades (hsa04610)

[Networks]
* Coagulation cascade (nt06514)

[Class]
* Blood modifier agent
* DG02016  Hemostatics
* DG02014  Blood coagulation accelerant
* DG02013  Blood coagulation factor

[Classification]
* Anatomical Therapeutic Chemical (ATC) classification > B BLOOD AND BLOOD FORMING ORGANS > B02 ANTIHEMORRHAGICS > B02B VITAMIN K AND OTHER HEMOSTATICS > B02BD Blood coagulation factors > B02BD04 Coagulation factor IX
* Therapeutic category of drugs in Japan > 6  Agents against pathologic organisms and parasites > 63  Biological preparations > 634  Human blood preparations > 6343  Plasma preparations
* Drug groups > Blood modifier agent > DG02016  Hemostatics > DG02014  Blood coagulation accelerant > DG02013  Blood coagulation factor > DG00171  Blood coagulation factor IX
* Target-based classification of drugs > Peptidases and inhibitors > Serine peptidases > Chymotrypsin family > F9* [HSA_VAR:2158v1]

[Comment]
* Therapeutic category: 6343
* ATC code: B02BD04
* Chemical structure group: DG00171
* Product (DG00171): D08797<JP/US> D08794<JP> D05201<JP> D10757<JP> D10770<JP>

[Cross-references]
* PubChem: 96025477
